CNTN2 (contactin 2 (axonal))
Signalling relations curated in SPIKE. Organism: Homo sapiens.

Interacts with: MAP3K7 (IP) [PMID 17363973]